MNXR145927: Pyruvate dehydrogenase (lipoamide), chloroplast irreversible

Reaction: (R)-lipoamide (MNXM1024) + 2-(1-hydroxyethyl)thiamine diphosphate (MNXM1705) = thiamine diphosphate (MNXM256) + S-Acetyldihydrolipoamide (MNXM730606)
Not balanced or not checked.
Compounds:
- (R)-lipoamide (MNXM1024; chebi:83094), C8H15NOS2, charge 0, SMILES NC(=O)CCCC[C@@H]1CCSS1
- 2-(1-hydroxyethyl)thiamine diphosphate (MNXM1705; chebi:58939), C14H20N4O8P2S, charge -2, SMILES CC1=NC(N)=C(C[N+]2=C(C(C)O)SC(CCOP(=O)([O-])OP(=O)([O-])[O-])=C2C)C=N1
- thiamine diphosphate (MNXM256; chebi:58937), C12H16N4O7P2S, charge -2, SMILES CC1=NC(N)=C(C[N+]2=CSC(CCOP(=O)([O-])OP(=O)([O-])[O-])=C2C)C=N1
- S-Acetyldihydrolipoamide (MNXM730606; biggM:adhlam)
EC numbers: 1.2.4.1 (pyruvate dehydrogenase (acetyl-transferring))

The same reaction in each source database:
- BiGG PDHam2hi (Pyruvate dehydrogenase (lipoamide), chloroplast irreversible): S-Acetyldihydrolipoamide + Thiamine diphosphate = 2-(alpha-Hydroxyethyl)thiamine diphosphate + Lipoamide C8H15NOS2
- BiGG PDHam2mi (Pyruvate dehydrogenase (lipoamide), mitochondrial irreversible): Thiamine diphosphate + S-Acetyldihydrolipoamide = Lipoamide C8H15NOS2 + 2-(alpha-Hydroxyethyl)thiamine diphosphate
